FLRT2: pathway-derived functional interactions
Reactome functional interaction network. Organism: Homo sapiens.

- FLRT2 is functionally linked, without direction, to [same complex, shared input] FGF1, FGF10, FGF17, FGF2, FGF20, FGF22, FGF23, FGF3, FGF4, FGF5, FGF6, FGF8, FGF9, FGFR1, KL.